FGR27 regulon
Candida albicans SC5314, YEASTRACT+

Systematic name: C5_03680W_A
Product: Fgr27p
Targets: 131 genes: 0 with DNA binding evidence, 131 with expression evidence, 0 with both
Sign: positive means that the factor raises the gene's expression

Microarray analysis - WT vs TF Deletion (indirect evidence; PMID 22359502). Strain DAY185. Condition: Grown from overnight YPD cultures and inoculated into 50 ml Spider medium at OD 0.2 for 8 hours at 37°C with 220-rpm agitation. Transcription factor gene deletion. Genes negatively regulated (10):
ALS4, CWP419, CSH1, CSR1, IFD6, PGA1, PIL1, PRA1, ZRT101, ZRT2

Microarray analysis - WT vs TF Deletion (indirect evidence; PMID 22359502). Strain DAY185. Condition: Grown from overnight YPD cultures and inoculated into 50 ml Spider medium at OD 0.2 for 8 hours at 37°C with 220-rpm agitation. Transcription factor gene deletion. Genes positively regulated (121):
ACE2, ADH1, ADH5, AGP2, ALS2, ALS3, ALS9, ARO9, ASH1, BCR1, C1_05160C_A, C1_08350C_A, C1_08610C_A, C1_11270W_A, C1_11320C_A, C1_11850W_A, C2_00750W_A, C4_01340W_A, C6_03370W_A, C7_00310C_A, C7_01510W_A, CAP1, CAT1, CDR1, CHT1,
CHT2, CPH2, CRH11, CRZ2, CR_01440C_A, CR_08260C_A, CR_10310W_A, CSA1, CSA2, EAP1, ECE1, ECM33, ECM331, EFG1, ERG1, EXG2, FBP1, FLO8, GAL1, GNP1, HGT12, HGT6, HSP104, HSP90, HWP1,
HWP2, HYR1, HYR4, IFE2, IFF3, IHD1, KIP4, MDR1, MET10, PBR1, PCK1, PFK2, PGA10, PGA11, PGA12, PGA15, PGA17, PGA18, PGA23, PGA25, PGA26, PGA27, PGA28, PGA30, PGA31,
PGA32, PGA34, PGA39, PGA4, PGA41, PGA42, PGA45, PGA46, PGA48, PGA50, PGA54, PGA57, PGA58, PGA60, PGA61, PGA62, PHR1, PHR2, PLB3, RBT1, RHD3, RHR2, RME1, SAP1, SAP3,
SAP4, SAP5, SAP6, SAP8, SKO1, SMF3, SOD6, SPR1, SSK1, SSR1, STF2, TYE7, UME6, UTR2, VPS17, VPS28, XYL2, YAK1, YHB1, ZCF28, ZFU2
